ATP:glycerol 3-phosphotransferase
KEGG reaction R00847

Equation
ATP + Glycerol <=> ADP + sn-Glycerol 3-phosphate

Compounds
* ATP (C00002, C10H16N5O13P3)
* ADP (C00008, C10H15N5O10P2)
* sn-Glycerol 3-phosphate (C00093, C3H9O6P)
* Glycerol (C00116, C3H8O3)

Substrate-product pairs
* ATP / ADP (RC00002)
* sn-Glycerol 3-phosphate / Glycerol (RC00017)

Pathways
* Glycerolipid metabolism (map00561)
* Metabolic pathways (map01100)
* Biosynthesis of secondary metabolites (map01110)

Enzymes
* glycerol kinase (EC 2.7.1.30)

Orthologs
* glycerol kinase (glpK, GK, K00864): human GK, GK2, GK3; budding yeast GUT1; Arabidopsis NHO1; E. coli glpK

Cross-references
* RHEA: 21647
